CD274-STAT3 complex
Homo sapiens, CORUM

Under hypoxia, Stat3 physically interacts with CD274 (PD-L1) and facilitates its nuclear translocation, enhancing the transcription of the gasdermin C (GSDMC) gene. GSDMC is specifically cleaved by caspase-8 with TNFalpha treatment, generating a GSDMC N-terminal domain that forms pores on the cell membrane and induces pyroptosis.

Functions: response to hypoxia; nucleus; positive regulation of pyroptotic inflammatory response
Cell line: MDA-MB-231 cells
Purification: coimmunoprecipitation; chromatin immunoprecipitation assay
Reference: PMID 32929201

Subunits (2):
- CD274 (CD274 molecule): Programmed cell death 1 ligand 1
- STAT3 (signal transducer and activator of transcription 3): Signal transducer and activator of transcription 3
